Pathway figure: Role of cytokines/chemokines on tumor progression and dissemination
Paper: Cytokine-chemokine network driven metastasis in esophageal cancer; promising avenue for targeted therapy. Ajaz A. Bhat, et al. Mol Cancer. 2021;20:2. PMC7780621, Fig. 3
Possible Homo sapiens genes, matched automatically to the figure's text: CCR7, MUC1, VEGFA, VEGFC, CXCR4, CXCR2, CXCL12

Caption: Role of cytokines/chemokines on tumor progression and dissemination. High expression of CXCL12/CXCR4 axis in primary tumor cells or/and ECSCs enhances the activation of p-ERK-1/2 and increases these cells’ ability to invade and metastasize to lymph node and bone marrow. Abundant expression of CCL21 in the endothelium of lymphatic vessels and lymph nodes attracts CCR-7-positive tumor cells. CCL21/CCR7 axis upregulates MUC-1 expression through p-ERK signaling and enhances the migration, invasion, and lymph node metastasis through the lymphatic system. High production of potent angiogenic (VEGF-A) and lymphangiogenic (VEGF-C) factors by primary tumor cells leads to a malignant process. Elevated levels of CXCL-8 secreted by primary tumor cells or TAMs induces the phosphorylation of AKT and ERK1/2 signaling pathway through the CXCR2 receptor expressed in primary tumor cells. These processes lead to further malignant progression to lymph nodes and distant organ metastasis through the lymphatic system and blood vessel. Also, circulating CXCL-8 contributes to the metastasis process
